L-leucine biosynthesis in Pseudomonas fluorescens (strain SBW25)

Class: Amino-acid biosynthesis

Sub-pathway: L-leucine from 3-methyl-2-oxobutanoate
Step 1 of 4: 2-isopropylmalate synthase, gene leuA (PFLU_5050), UniProt C3K1K7, EC 2.3.3.13
  3-methyl-2-oxobutanoate + acetyl-CoA + H2O = (2S)-2-isopropylmalate + CoA + H(+) [RHEA:21524]
  Cofactors: Mg(2+)
  Location: Cytoplasm
  Function: Catalyzes the condensation of the acetyl group of acetyl-CoA with 3-methyl-2-oxobutanoate (2-ketoisovalerate) to form 3-carboxy-3-hydroxy-4-methylpentanoate (2-isopropylmalate).
  Evidence for the pathway: by sequence model
